Organism: Shewanella baltica (strain OS155 / ATCC BAA-1091)

Member: Cysteine desulfurase IscS, gene iscS (Sbal_2397), UniProt A3D577, EC 2.8.1.7
  (sulfur carrier)-H + L-cysteine = (sulfur carrier)-SH + L-alanine [RHEA:43892]
  Cofactors: pyridoxal 5'-phosphate
  Location: Cytoplasm
  Function: Master enzyme that delivers sulfur to a number of partners involved in Fe-S cluster assembly, tRNA modification or cofactor biosynthesis. Catalyzes the removal of elemental sulfur atoms from cysteine to produce alanine. Functions as a sulfur delivery protein for Fe-S cluster synthesis onto IscU, an Fe-S scaffold assembly protein, as well as other S acceptor proteins.
  Evidence for the pathway: by sequence model

Pathway: iron-sulfur cluster biosynthesis (cofactor biosynthesis) in Shewanella baltica (strain OS155 / ATCC BAA-1091).
